Curated chemical-gene interactions, Comparative Toxicogenomics Database
Organism: Sus scrofa

The compound results in increased expression of mRNA:
- IFNG, IL10, IL12A, IL6, TGFB1 (PMID 16973119)

Compound: CpG ODN 2006 (MeSH C513533)
